FPR4 (SGD:S000004441)
GO-CAM causal activity model. Organism: Saccharomyces cerevisiae S288C.

Annotated activities:
- FPR4 has macrolide binding [direct assay: PMID 9371805]
- FPR4 acts in nucleosome assembly [direct assay: PMID 24297734]
- FPR4 has peptidyl-prolyl cis-trans isomerase activity [direct assay: PMID 14981505]
Other statements:
- FPR4 (located in chromatin) [direct assay: PMID 14981505]
- FPR4 (located in nucleolus) [high throughput direct assay: PMID 22842922]
- FPR4 (located in nucleus) [direct assay: PMID 9371805]